Organism: Mus musculus

Receptors in cell-cell communication lists:
A0A0R4J0I9: listed by OmniPath ligrecextra; stimulation; PMID 8626456, 15131125
Lrp1 (Prolow-density lipoprotein receptor-related protein 1): listed by LIANA mouse consensus

Ligand: Serpina1b
Protein name: Alpha-1-antitrypsin 1-2